Putative myo-inositol phosphate synthase (SGR_1112)

Organism: not recorded

Reactions catalysed
Glucose 6-phosphate <=> 1D-myo-Inositol 3-phosphate